# aldehyde dehydrogenase (NAD+)
EC 1.2.1.3
Class: Oxidoreductases > Acting on the aldehyde or oxo group of donors > With NAD+ or NADP+ as acceptor
Systematic name: aldehyde:NAD+ oxidoreductase
Also called: CoA-independent aldehyde dehydrogenase; m-methylbenzaldehyde dehydrogenase; NAD-aldehyde dehydrogenase; NAD-dependent 4-hydroxynonenal dehydrogenase; NAD-dependent aldehyde dehydrogenase; NAD-linked aldehyde dehydrogenase; propionaldehyde dehydrogenase; aldehyde dehydrogenase (NAD)

## Reaction
* an aldehyde + NAD+ + H2O = a carboxylate + NADH + H+

## Reactions in KEGG
* 3-Aminopropanal + NAD+ + H2O <=> beta-Alanine + NADH + H+ (R00904)
* 4-Aminobutyraldehyde + NAD+ + H2O <=> 4-Aminobutanoate + NADH + H+ (R02549)
* 2,5-Dioxopentanoate + NADP+ + H2O <=> 2-Oxoglutarate + NADPH + H+ (R00264)
* 4-Aminobutyraldehyde + NADP+ + H2O <=> 4-Aminobutanoate + NADPH + H+ (R01986)
* D-Glucuronolactone + NAD+ + 2 H2O <=> D-Glucarate + NADH + H+ (R02957)
* trans-3-Chloroallyl aldehyde + H2O <=> trans-3-Chloroacrylic acid + 2 H+ (R05237)
* cis-3-Chloroallyl aldehyde + H2O <=> cis-3-Chloroacrylic acid + 2 H+ (R05238)
* Aldehyde + NAD+ + H2O <=> Carboxylate + NADH + H+ (R00538)
* Aldehyde + NAD+ + H2O <=> Fatty acid + NADH + H+ (R00631)
* Acetaldehyde + NAD+ + H2O <=> Acetate + NADH + H+ (R00710)
* D-Glyceraldehyde + NAD+ + H2O <=> D-Glycerate + NADH + H+ (R01752)
* Indole-3-acetaldehyde + NAD+ + H2O <=> Indole-3-acetate + NADH + H+ (R02678)
* 2-Propynal + NAD+ + H2O <=> Propynoate + NADH + H+ (R02940)
* 4-Trimethylammoniobutanal + NAD+ + H2O <=> 4-Trimethylammoniobutanoate + NADH + H+ (R03283)
* (S)-Methylmalonate semialdehyde + NAD+ + H2O <=> Methylmalonate + NADH + H+ (R03869)
* Imidazole-4-acetaldehyde + NAD+ + H2O <=> Imidazole-4-acetate + NADH + H+ (R04065)
* 3alpha,7alpha-Dihydroxy-5beta-cholestan-26-al + NAD+ + H2O <=> 3alpha,7alpha-Dihydroxy-5beta-cholestanate + NADH + H+ (R04506)
* 5-Hydroxyindoleacetaldehyde + NAD+ + H2O <=> 5-Hydroxyindoleacetate + H+ + NADH (R04903)
* N4-Acetylaminobutanal + NAD+ + H2O <=> 4-Acetamidobutanoate + NADH + H+ (R05050)
* Chloroacetaldehyde + NAD+ + H2O <=> Chloroacetic acid + NADH + H+ (R05286)
* Perillyl aldehyde + H2O + NAD+ <=> Perillic acid + NADH + H+ (R06366)
* 2-trans,6-trans-Farnesal + NAD+ + H2O <=> Farnesoic acid + NADH + H+ (R08146)

## Substrates
* aldehyde; NAD+; H2O

## Products
* carboxylate; NADH; H+

## Pathways
* Glycolysis / Gluconeogenesis (map00010)
* Ascorbate and aldarate metabolism (map00053)
* Fatty acid degradation (map00071)
* Valine, leucine and isoleucine degradation (map00280)
* Lysine degradation (map00310)
* Arginine and proline metabolism (map00330)
* Histidine metabolism (map00340)
* Tryptophan metabolism (map00380)
* beta-Alanine metabolism (map00410)
* Glycerolipid metabolism (map00561)
* Pyruvate metabolism (map00620)
* Chloroalkane and chloroalkene degradation (map00625)
* Pantothenate and CoA biosynthesis (map00770)
* Limonene and pinene degradation (map00903)
* Insect hormone biosynthesis (map00981)
* Metabolic pathways (map01100)
* Biosynthesis of secondary metabolites (map01110)
* Microbial metabolism in diverse environments (map01120)

## Comment
* Wide specificity, including oxidation of D-glucuronolactone to D-glucarate.

## Orthologs
* aldehyde dehydrogenase (NAD+) (ALDH, K00128): human ALDH2, ALDH1B1, ALDH3A2; budding yeast ALD5, HFD1, ALD3, ALD2, ALD4, ALD6; Arabidopsis ALDH2B7, ALDH3H1, ALDH2B4, ALDH22A1, ALDH3I1, ALDH3F1
* aldehyde dehydrogenase family 9 member A1 (ALDH9A1, K00149): human ALDH9A1
* aldehyde dehydrogenase family 7 member A1 (ALDH7A1, K14085): human ALDH7A1; Arabidopsis ALDH7B4
* alcohol / (R,R)-butanediol / aldehyde dehydrogenase (adh, K28615)

## History
* EC 1.2.1.3 created 1961 (EC 1.1.1.70 created 1965, incorporated 1978)

## References
* Jakoby WB. Aldehyde dehydrogenases. In: Boyer PD, Lardy H, Myrback K (eds). The Enzymes. 2nd ed. Vol. 7. New York: Academic Press; 1963. p. 203-221.
* RACKER E. Aldehyde dehydrogenase, a diphosphopyridine nucleotide-linked enzyme. J Biol Chem 177:883-92 (1949) PMID:18110463
